Bithionol
Rattus norvegicus, Comparative Toxicogenomics Database, MeSH D001735

Bithionol results in increased activity of protein:
- Thra, Thrb (PMID 22015988)
